# NEK8
Organism: Homo sapiens
Modification: phosphorylation
Protein name: Serine/threonine-protein kinase Nek8

Substrates and sites (the sources may list a subunit or partner of the modifying enzyme):
1. NEK8: Thr162 [HPRD, KEA, PhosphoSite, SIGNOR; PMID 11864968]